Ortholog: alpha-N-acetyl-neuraminate alpha-2,8-sialyltransferase (sialyltransferase 8B)
KEGG ortholog K06612
Symbol: ST8SIA2
EC: 2.4.3.-

Functional classification
KEGG Orthology (KO) > Brite Hierarchies > Protein families: metabolism > Glycosyltransferases
Glycosyltransferases > Terminal extension > Sialyltransferase

Genes in model organisms
Homo sapiens (human): ST8SIA2
Mus musculus (house mouse): St8sia2
Rattus norvegicus (rat): St8sia2
Danio rerio (zebrafish): st8sia2

Cross-references
GO: 0003828
CAZy: GT29

References
Scheidegger EP et al. A human STX cDNA confers polysialic acid expression in mammalian cells. J Biol Chem 270:22685-8 (1995) PMID:7559389
Angata K et al. Differential biosynthesis of polysialic acid on neural cell adhesion molecule (NCAM) and oligosaccharide acceptors by three distinct alpha 2,8-sialyltransferases, ST8Sia IV (PST), ST8Sia II (STX), and ST8Sia III. J Biol Chem 275:18594-601 (2000) doi:10.1074/jbc.M910204199
